Abnormal, neuroblast migration
Key event 2094, AOP-Wiki

Level of organisation: Cellular

Part of:
- Thyroid peroxidase (TPO) inhibition leads to periventricular heterotopia formation in the developing rat brain (AOP 402, as key event)